Reaction: Phosphate + NADP+ + (S)-4-Amino-5-oxopentanoate <-> H+ + NADPH + L-Glutamyl 1-phosphate (SABIO-RK)